delta1-Piperideine-6-L-carboxylate (cpd00352) in ModelSEED biochemistry

formula C6H8NO2, charge -1, mass 126.0; SMILES O=C([O-])[C@@H]1CCCC=N1; InChIKey CSDPVAKVEWETFG-YFKPBYRVSA-M

Synonyms: (2S)-2,3,4,5-tetrahydropyridine-2-carboxylate; (S)-2,3,4,5-tetrahydropiperidine-2-carboxylate; (S)-2,3,4,5-Tetrahydropyridine-2-carboxylate; (S)-2,3,4,5-tetrahydropyridine-2-carboxylate; 1,6-didehydropiperidine-2-carboxylate; 1-piperideine 6-carboxylate; 1-piperideine-6-carboxylate; 2,3,4,5-Tetrahydropyridine-2-carboxylate

KEGG C00450; MetaCyc CPD-7682; ChEBI 58769; BiGG thp2c

Formed in:
- O2 + L-Pipecolate => H2O2 + H+ + delta1-Piperideine-6-L-carboxylate (rxn01580, EC 1.5.3.7)
- L-Pipecolate + A <=> delta1-Piperideine-6-L-carboxylate + AH2 (rxn06127, EC 1.5.99.3)
- L-Pipecolate + Acceptor <=> H+ + delta1-Piperideine-6-L-carboxylate + Donor-H2 (rxn20014, EC 1.5.99.3)
- NAD + L-Lysine <=> NADH + NH3 + 2 H+ + delta1-Piperideine-6-L-carboxylate (rxn20059, EC 1.4.1.18)
- NADH + H+ + L-2-Aminoadipate => 2 H2O + NAD + delta1-Piperideine-6-L-carboxylate (rxn21161, EC 1.2.1.31)
- NADPH + H+ + L-2-Aminoadipate => 2 H2O + NADP + delta1-Piperideine-6-L-carboxylate (rxn37033, EC 1.2.1.31)
- L-Lysine => delta1-Piperideine-6-L-carboxylate (rxn44307)
- L-Pipecolate + Sulfur-Acceptors <=> 3 H+ + delta1-Piperideine-6-L-carboxylate + Donor-H2 (rxn49303)
- S-Adenosyl-L-methionine + 7-N-[(5S)-5-amino-5-carboxypentyl]formamidino-7-deazaguanosine(15) in tRNA <=> L-Methionine + 2 H+ + delta1-Piperideine-6-L-carboxylate + 5'-Deoxyadenosine + archaeosine(15) in tRNA (rxn55422)
- NADP + L-Lysine <=> NADPH + NH3 + 2 H+ + delta1-Piperideine-6-L-carboxylate (rxn55743)
Consumed in:
- H+ + delta1-Piperideine-6-L-carboxylate + FADH2 => FAD + L-Pipecolate (rxn01581, EC 1.5.99.3)
- H2O + H+ + delta1-Piperideine-6-L-carboxylate <=> Allysine (rxn01664, EC 1.4.1.18)
- NADP + delta1-Piperideine-6-L-carboxylate => NADPH + H+ + Dihydrodipicolinate (rxn11223)
- Succinyl-CoA + delta1-Piperideine-6-L-carboxylate => CoA + N-Succinyl-L-2-amino-6-oxopimelate (rxn11294)
- 3 H+ + delta1-Piperideine-6-L-carboxylate <=> L-Pipecolate (rxn12064)
- 2 H2O + delta1-Piperideine-6-L-carboxylate + NAD-P-OR-NOP <=> H+ + L-2-Aminoadipate + NADH-P-OR-NOP (rxn21159, EC 1.2.1.31)
- NADPH + 2 H+ + delta1-Piperideine-6-L-carboxylate => NADP + L-Pipecolate (rxn45861)